MNXR108624: 4-acetamidobutyryl-CoA amidohydrolase

Reaction: acetate (MNXM26) + 4-aminobutanoyl-CoA (MNXM4359) = 4-acetamidobutanoyl-CoA (MNXM4357) + H2O (WATER)
Mass and charge balanced.
Compounds:
- acetate (MNXM26; chebi:30089), C2H3O2, charge -1, SMILES CC(=O)[O-]
- 4-aminobutanoyl-CoA (MNXM4359; chebi:57352), C25H40N8O17P3S, charge -3, SMILES CC(C)(COP(=O)([O-])OP(=O)([O-])OC[C@H]1O[C@@H](N2C=NC3=C2N=CN=C3N)[C@H](O)[C@@H]1OP(=O)([O-])[O-])[C@@H](O)C(=O)NCCC(=O)NCCSC(=O)CCC[NH3+]
- 4-acetamidobutanoyl-CoA (MNXM4357; chebi:58583), C27H41N8O18P3S, charge -4, SMILES CC(=O)NCCCC(=O)SCCNC(=O)CCNC(=O)[C@H](O)C(C)(C)COP(=O)([O-])OP(=O)([O-])OC[C@H]1O[C@@H](N2C=NC3=C2N=CN=C3N)[C@H](O)[C@@H]1OP(=O)([O-])[O-]
- H2O (WATER; mnx:WATER), H2O, charge 0, SMILES [H]O[H]
EC numbers: 3.5.1.51 (4-acetamidobutyryl-CoA deacetylase)

The same reaction in each source database:
- KEGG R04056 (4-acetamidobutyryl-CoA amidohydrolase): 4-Acetamidobutanoyl-CoA + H2O <=> Acetate + 4-Aminobutanoyl-CoA
- MetaCyc 4-ACETAMIDOBUTYRYL-COA-DEACETYLASE-RXN: 4-acetamidobutanoyl-CoA + H2O => 4-aminobutanoyl-coA + acetate
- Rhea 22928: 4-acetamidobutanoyl-CoA + H2O = 4-aminobutanoyl-CoA + acetate
- ModelSEED rxn02847 (4-Acetamidobutyryl-CoA amidohydrolase; 4-acetamidobutanoyl-CoA amidohydrolase; 4-acetamidobutyryl-CoA deacetylase; R04056; aminobutyryl-CoA thiolesterase; deacetylase-thiolesterase): H2O + 4-Acetamidobutanoyl-CoA = Acetate + 4-Aminobutanoyl-CoA
